Automatic matches of the figure's words to Homo sapiens gene names (unchecked): IL1B, TNF, CD34, ABCG1, MYH7, TLR4, ATF1
Automatic matches of the figure's words to Mus musculus gene names (unchecked): Tnf, Lx, Cd34, Abcg1, Tlr4, Atf1, hb

Caption: Role of macrophage iron content in atherosclerosis. (A) In early/mid-stage atherosclerotic plaques, exposure to NHBH and NTBI directs macrophages toward a proinflammatory phenotypic switching, with potential proatherosclerotic action. Iron and heme stimulate the activation of the TLR/NFkB signaling pathway, which is responsible for macrophage inflammatory activation. In a synergistic manner, oxLDL and iron activate the TLR4 pathway, which in turn triggers the autocrine release of hepcidin. This results in the exacerbation of iron accumulation, ROS production, and inflammatory response through a positive feedback loop. In addition, iron retention accelerates foam cell formation by (i) promoting LDL oxidation and (ii) inducing cholesterol mishandling through increased CD36-mediated cholesterol uptake and decreased ABC transporter ABCA1/ABCG1-mediated reverse cholesterol efflux via interference with the CYP27A1/27HC and PPARγ/LXRα signaling, respectively. Iron and lipids therefore show a synergistic action in accelerating foam cell formation. ROS and TLR4 signaling pathways play major roles in iron-driven macrophage inflammatory activation and foam cell formation, which are prevented by chelators, antioxidants, and TLR4 inhibitors. (B) In advanced hemorrhagic plaques, exposure to the Hp–Hb or Hx–heme complexes directs macrophages toward an iron-recycling phenotype characterized by increased ability to take up Hb via the CD163 receptor and export iron via FPN, which lead to reduced intracellular iron and ROS formation. These macrophages, defined as M(Hb) or Mhem macrophages, show reduced lipid retention, decreased production of inflammatory cytokines, and increased secretion of the anti-inflammatory atheroprotective cytokine IL-10. Reduced intracellular iron and ROS lower inflammatory cytokine production, and improve lipid handling by reducing cholesterol loading via CD36 downregulation and increasing reverse cholesterol efflux via ABC transporter upregulation. While these nonfoam M(Hb) macrophages are in principle atheroprotective, the progressive intracellular iron depletion leads to HIF1α stabilization and VEGF secretion. VEGF exerts proatherosclerotic effects by inducing vascular permeabilization, intraplaque neoangiogenesis, and immune cell recruitment. Whether M(Hb) macrophages play an initial protective effect, which turns into a proatherosclerotic one when severe iron depletion is achieved, remains to be determined. Whereas iron depletion and low hepcidin levels are desirable in early/mid-stage atherosclerosis to activate an atheroprotective phenotypic switching of macrophages, iron balance in late-stage atherosclerosis is preferred to prevent VEGF-related atherosclerotic effects. ABC, ATP-binding cassette; Hb, hemoglobin; HIF1α, hypoxia-inducible factor 1α; Hp, haptoglobin; Hx, hemopexin; ox-LDL, oxidized low-density lipoprotein; VEGF, vascular endothelial growth factor. Color images are available online.
Paper: Non-Transferrin-Bound Iron in the Spotlight: Novel Mechanistic Insights into the Vasculotoxic and Atherosclerotic Effect of Iron. Francesca Vinchi. Antioxid Redox Signal.  August 20, 2021;35(6):387-414. PMC8328045, F5
Pathway figure: Non-Transferrin-Bound Iron in the Spotlight: Novel Mechanistic Insights into the Vasculotoxic and Atherosclerotic Effect of Iron
